STK4: innate immunity interactions
Curated in InnateDB. Organism: Homo sapiens.

NME2 physically associates with STK4 promoter (physical association; STK4 DNA). chromatin immunoprecipitation assay, epithelial cell of lung, lung adenocarcinoma cell line, PMID 25249619